Organism: Xanthomonas campestris pv. campestris (strain 8004)

Sub-pathway: S-adenosyl-L-methionine from L-methionine
Step 1 of 1: S-adenosylmethionine synthase, gene metK (XC_3471), UniProt Q4UR08, EC 2.5.1.6
  L-methionine + ATP + H2O = S-adenosyl-L-methionine + phosphate + diphosphate [RHEA:21080]
  Cofactors: Mg(2+), K(+)
  Location: Cytoplasm
  Evidence for the pathway: by sequence model

Pathway: S-adenosyl-L-methionine biosynthesis (amino-acid biosynthesis) in Xanthomonas campestris pv. campestris (strain 8004).
